Staphylococcus aureus N315 (BioModels MODEL2007150001): Biosynthesis of 12-, 14- and 16-membered macrolides
Organism: Staphylococcus aureus
3 reactions.
The model assigns no subsystems; reactions are grouped by the KEGG pathway of their KEGG reaction, so a group may be only a fragment of its pathway.

reaction | equation | compartment | EC | gene rule | PMID
R06448 | Propanoyl-CoA + 2 Malonyl-CoA + 5 Methylmalonyl-CoA <=> 8 CoA + Tylactone + 7 CO2 | cytosol | - | - | -
R06458 | Propanoyl-CoA + Methylmalonyl-CoA + Malonyl-CoA <=> 10-Deoxymethynolide + CoA + CO2 | cytosol | 2.3.1.239 | - | -
R06459 | Propanoyl-CoA + Methylmalonyl-CoA + Malonyl-CoA <=> Narbonolide + CoA + CO2 | cytosol | 2.3.1.240 | - | -